SynGO synapse annotation of Vwc2
GO-CAM causal activity model. Organism: Mus musculus.
Rationale: Figure 4,S3: AMPAR pulldowns (anti-GRIA1-4) yield Brorin (VWC2). In Noelin1-3(OLFM1-3) knockout mice, this interaction is lost. Figure S11: in Brorin knockout mice, pulldowns against AMPAR yield reduced Noelin1 and Noelin2 levels (and no Brorin). "Strikingly, the number of AMPARs detected by immuno-EM in the surface membrane was significantly reduced in both synapses and dendrites of Brorin-ablated neurons (Figure 5A), albeit to a lesser extent than by the removal of either Noe1-3 or Noe1 (Figure 2C), while the concomitant increase in AMPAR-free (silent) synapses was again about 2-fold (Figure 5A). Similar to the Noelin KOs, the sEPSC amplitudes were decreased by the Brorin KO again with a stronger impact on INs than on principle cells as observed before (Figures 3A and 5B); the mEPSC amplitude was reduced by 23% compared with WT (Figure 5B). Finally, Brorin-depleted CA1 PCs failed to effectively and robustly recruit additional AMPARs into the synapse in response to stimulation by the pairing-protocol (Figure 5C) although the observed impairment relative to WT was less pronounced than induced by removal of the Noelins (Figure 3).". Experimental description: Figure S2c; "Brorin KO mouse (MMRRC-UC-Davis). The first coding exon (exon2) was eliminated using a targeting vector" Vwc2 (Brorin, NM_177033.3)

Annotated activities:
1. activity of Vwc2 [PMID 37591201]
   part of: neurotransmitter receptor localization to postsynaptic specialization membrane (occurs in glutamatergic synapse (part of hippocampal formation)) [PMID 37591201]

Gene products: Vwc2